Molecular regulators and signalling mechanisms involved in the activation of astrocytes
An update on reactive astrocytes in chronic pain. Ting Li, et al. J Neuroinflammation. 2019;16:140. PMC6615111, F3

Molecular regulators and signalling mechanisms involved in the activation of astrocytes. The transformation of astrocytes from normal to reactive phenotypes involves a variety of intercellular and intracellular signalling mechanisms that trigger and maintain astrocytes reactivity.① Gp130-JAK-STAT3 signalling pathway. ② Notch-OLIG2 signalling pathway. ③ TGFβ-RGMa-SMAD signalling pathway. ④ Rac-GSPT1 signalling pathway. These signalling pathways regulate the expression of some genes that characterise reactive astrocytes, such as the genes that encode GFAP, CX43, and AQP4, and thus contribute to reactive astrogliosis. Furthermore, multiple signalling molecules in these signalling pathways promote the maintenance and development of chronic pain. IL, interleukin; LIF, leukaemia inhibitory factor; CNTF, ciliary neurotrophic factor; TGF-β, transforming growth factor-β; TNF-α, tumour necrosis factor-α; ET-1, endothelin-1; STAT3, signal transducer and activator of transcription 3; OLIG2, oligodendrocyte transcription factor 2; SMAD, Sma- and Mad-related protein; ROCK, rho associated kinase; GFAP, glial fibrillary acidic protein; CX43, connexin43; RII, type II receptor; ALK5, activatin-like kinase 5; JAK, janus kinase. GSPT1, G1 to S phase transition 1; RGMa, repulsive guidance molecule a

Automatic matches of the figure's words to Homo sapiens gene names (unchecked): LIF, CNTF, RGMA, OLIG2, STAT3, GSPT1, GFAP
